Type: synthetic organic

Targets:
1. phosphatidylinositol-4,5-bisphosphate 3-kinase catalytic subunit alpha [PIK3CA] (inhibitor, inhibition; pIC50 6.7; human)
2. phosphatidylinositol-4,5-bisphosphate 3-kinase catalytic subunit delta [PIK3CD] (inhibitor, inhibition; pIC50 7.9; human)
3. phosphatidylinositol-4,5-bisphosphate 3-kinase catalytic subunit gamma [PIK3CG] (inhibitor, inhibition; pIC50 7.6; human)

Ligand: RV1729